Candidate Homo sapiens genes, from OCR of the figure and alias matching: ADAM17, APP, BACE1
Candidate Mus musculus genes, from OCR of the figure and alias matching: Adam17, App, Bace1

Caption: Graphical illustration of the effects of idebenone on AD pathology in the brain in 3-month-old 5xFAD mice. Idebenone regulates Aβ pathogenesis in this early-phase AD mouse model by promoting the expression of the non-amyloidogenic α-secretase ADAM17 and the Aβ degradation enzyme NEP and suppressing the apoptotic RAGE-caspase 3 signaling pathway. These effects support a potential neuroprotective impact of idebenone on Aβ plaque-mediated neuronal apoptosis.
Paper: Idebenone Decreases Aβ Pathology by Modulating RAGE/Caspase-3 Signaling and the Aβ Degradation Enzyme NEP in a Mouse Model of AD. Hyun-ju Lee, et al. Biology (Basel). 2021 Sep;10(9):938. PMC8471964, F6
Pathway figure: Idebenone Decreases AB Pathology by Modulating RAGE/Caspase-3 Signaling and the AB Degradation Enzyme NEP in a Mouse Model of AD
